human milk oligosaccharide degradation locus of Lactobacillus rhamnosus (PUL0154)
============================================================

Experimentally studied polysaccharide utilization locus (dbCAN-PUL).
Substrate: human milk oligosaccharide
Direction: degradation
Organism: Lactobacillus rhamnosus
Genome: MSTC01000063.1, 16530-21163
Loci: BVG98_10115-BVG98_10130
Evidence: RNA-Seq, differential gene expression
PMID: 30332787
CAZyme families: GH1
Paper: Prebiotics for Lactose Intolerance: Variability in Galacto-Oligosaccharide Utilization by Intestinal Lactobacillus rhamnosus. 30332787, Nutrients. 2018 Oct 16;10(10):1517. doi: 10.3390/nu10101517.

Lactose intolerance, characterized by a decrease in host lactase expression, affects approximately 75% of the world population. Galacto-oligosaccharides (GOS) are prebiotics that have been shown to alleviate symptoms of lactose intolerance and to modulate the intestinal microbiota, promoting the growth of beneficial microorganisms. We hypothesized that mechanisms of GOS utilization by intestinal bacteria are variable, impacting efficacy and response, with differences occurring at the strain level. This study aimed to determine the mechanisms by which human-derived Lactobacillus rhamnosus strains metabolize GOS. Genomic comparisons between strains revealed differences in carbohydrate utilization components, including transporters, enzymes for degradation, and transcriptional regulation, despite a high overall sequence identity (>95%) between strains. Physiological and transcriptomics analyses showed distinct differences in carbohydrate metabolism profiles and GOS utilization between strains. A putative operon responsible for GOS utilization was identified and characterized by genetic disruption of the 6-phospho-beta-galactosidase, which had a critical role in GOS utilization. Our findings highlight the importance of strain-specific bacterial metabolism in the selection of probiotics and synbiotics to alleviate symptoms of gastrointestinal disorders including lactose intolerance.

Genes in order:

BVG98_10115, 1-1794 (+): transporter, TC 4.A.3.1.1
BVG98_10125, 2819-3184 (+): transporter, TC 4.A.3.1.3
BVG98_10130, 3210-4634 (+): CAZyme, GH1